# Ceruloplasmin (gene CP, UniProt P00450, HMDBP00472, locus 3q23-q25); also called Ferroxidase

Organism: Homo sapiens
EC: 1.16.3.4, 1.16.3.1, 1.11.1.9, 1.11.1.27
Location: Secreted
General function: Involved in oxidoreductase activity
Specific function: Ceruloplasmin is a blue, copper-binding (6-7 atoms per molecule) glycoprotein. It has ferroxidase activity oxidizing Fe(2+) to Fe(3+) without releasing radical oxygen species. It is involved in iron transport across the cell membrane. Provides Cu(2+) ions for the ascorbate-mediated deaminase degradation of the heparan sulfate chains of GPC1. May also play a role in fetal lung development or pulmonary antioxidant defense (By similarity).
Domains: Cu-oxidase (PF00394), Cu-oxidase_2 (PF07731), Cu-oxidase_3 (PF07732)

## Reactions
reaction R00078 (experimental data)

## Associated metabolites
Copper; Fe2+; Hydrogen Ion; Oxygen; Iron; Water

## Pathways
Porphyrin and chlorophyll metabolism (map00860)

## Gene Ontology
Biological process: transmembrane transport; cellular iron ion homeostasis; copper ion transport
Cellular component: extracellular space
Function: cation binding; ion binding; metal ion binding; binding; catalytic activity; transition metal ion binding; oxidoreductase activity; copper ion binding
Molecular function: ferroxidase activity; copper ion binding
Process: metabolic process; oxidation reduction

## References
PMID 19159218, PMID 18187866, PMID 18083107, PMID 16335952, PMID 14760718, PMID 15084671, PMID 2873574, PMID 7702601, PMID 3755405, PMID 3486416, PMID 6582496, PMID 6571985, PMID 6940148, PMID 6987229, PMID 6987230, PMID 2355023, PMID 12055353, PMID 19838169, PMID 17242517, PMID 15557511, PMID 16150804